GLUD1
Type: protein
Organism: Homo sapiens
Identifier: P00367
Protein name: Glutamate dehydrogenase 1, mitochondrial

Targets:
- GLUD1 up-regulates the quantity of 2-oxoglutarate(2-) (small molecule) by chemical modification. PMID 11254391
- GLUD1 down-regulates the quantity of glutamic acid (small molecule) by chemical modification. PMID 11254391